Curated chemical-gene interactions, Comparative Toxicogenomics Database
Organism: Canis lupus familiaris

Effects on cell and tissue processes:
- the compound promotes the reaction [Oleic Acid results in increased regulation of blood pressure], in Pulmonary Artery (PMID 1586044)
- the compound results in increased vasoconstriction, in Lung, Blood Vessels (PMID 1586044)

Compound: Almitrine (MeSH D015765)
